Text mining of the figure suggests these Homo sapiens genes: CUL4B, LAPTM4B, PTEN, LGR4, GAB2, ZNF217, ERBB2, ERBB3, NEK2, PAM

Caption: ncRNAs inhibit PCa metastasis through the PAM signaling pathway. This figure illustrates that ncRNAs associated with the PAM signaling pathway inhibit PCa metastasis by regulating invasion, migration, anoikis, and EMT. Blue represents the role of suppressing the PAM signaling pathway. Red represents roles that facilitate the PAM signaling pathway. Cyan color represents an association with invasion and migration, purple color represents an association with EMT, and light red color represents an association with anoikis
Paper: Exploring the roles of ncRNAs in prostate cancer via the PI3K/AKT/mTOR signaling pathway. Rongwang Guo, et al. Front Immunol. 2025;16(NA). PMC11959002, F1
Pathway figure: ncRNAs inhibit PCa metastasis through the PAM signaling pathway
